MIBiG BGC0000800: xanthan

Organism: Xanthomonas campestris (NCBI taxon 339)
Biosynthetic class: saccharide
Locus: U22511.1
Annotation: completeness unknown, quality questionable.

Compounds
- xanthan: C85H137O33P2-3, 1747.8534 Da; SMILES C/C=C(/C)\CC/C=C(/C)\CC/C=C(/C)\CC/C=C(/C)\CC/C=C(/C)\CC/C=C(/C)\CC/C=C(/C)\CC/C=C(/C)\CC/C=C(\C)/CC/C=C(\C)/CC/C=C(\C)/COP(=O)([O-])OP(=O)([O-])O[C@@H]1[C@@H]([C@H]([C@@H]([C@H](O1)CO)O[C@H]2[C@@H]([C@H]([C@@H]([C@H](O2)CO)O)O[C@@H]3[C@H]([C@H]([C@@H]([C@H](O3)CO)O)O)O[C@H]4[C@@H]([C@H]([C@@H]([C@H](O4)C(=O)[O-])O[C@H]5[C@H]([C@H]([C@@H]([C@H](O5)CO)O)O)O)O)O)O)O)O; bioactivity: emulsifier; database ids pubchem:52940152

Genes, in cluster order
- gumA (AAA86369.1; 99 aa, + strand): GumA. predicted role: other
- gumB (AAA86370.1; 213 aa, + strand): GumB. predicted role: transport; domains Poly_export
- gumC (AAA86371.1; 449 aa, + strand): GumC. predicted role: biosynthetic, additional
- gumD (AAA86372.1; 484 aa, + strand): GumD. predicted role: biosynthetic, additional; domains Bac_transf
- gumE (AAA86373.1; 432 aa, + strand): GumE
- gumF (AAA86374.1; 364 aa, + strand): GumF
- gumG (AAA86375.1; 379 aa, + strand): GumG
- gumH (AAA86376.1; 380 aa, + strand): GumH. predicted role: biosynthetic, additional; domains Glycos_transf_1
- gumI (AAA86377.1; 349 aa, + strand): GumI
- gumJ (AAA86378.1; 498 aa, + strand): GumJ. predicted role: biosynthetic, additional; domains Polysacc_synt
- gumK (AAA86379.1; 295 aa, + strand): GumK
- gumL (AAA86380.1; 264 aa, + strand): GumL
- gumM (AAA86381.1; 263 aa, + strand): GumM

References: PMID 9763683